Alpl: innate immunity interactions
Curated in InnateDB. Organism: Mus musculus.

Alpl interacts with Kat2a (physical association; Alpl dna). chromatin immunoprecipitation assay, fibroblast, embryonic fibroblast cell line, PMID 22270475
Ep300 interacts with Alpl (physical association; Alpl dna). chromatin immunoprecipitation assay, fibroblast, embryonic fibroblast cell line, PMID 22270475
Hdac1 interacts with Alpl (physical association; Alpl dna). chromatin immunoprecipitation assay, fibroblast, embryonic fibroblast cell line, PMID 22270475
Hdac2 interacts with Alpl (physical association; Alpl dna). chromatin immunoprecipitation assay, fibroblast, embryonic fibroblast cell line, PMID 22270475
Hdac3 interacts with Alpl (physical association; Alpl dna). chromatin immunoprecipitation assay, fibroblast, embryonic fibroblast cell line, PMID 22270475
Hdac4 interacts with Alpl (physical association; Alpl dna). chromatin immunoprecipitation assay, fibroblast, embryonic fibroblast cell line, PMID 22270475
Smarca2 interacts with Alpl (physical association; Alpl dna). chromatin immunoprecipitation assay, fibroblast, embryonic fibroblast cell line, PMID 22270475
Smarca4 interacts with Alpl (physical association; Alpl dna). chromatin immunoprecipitation assay, fibroblast, embryonic fibroblast cell line, PMID 22270475